# The Uncharacterized Archaeal/Bacterial 6 TMS Protein (UAB6P) Family (TC 9.B.349)

Transporter Classification Database family. Class 9: Incompletely Characterized Transport Systems; subclass 9.B: Putative transport proteins.

9.b.349. The Uncharacterized Archaeal/Bacterial 6 TMS Protein (UAB6P) Family

Members of this family are usually between 300 and 400 aas, have centrally located hydrophobic domains of 6 TMSs, and substantial hydrophilic regions.